benzo(a)pyrene-6,12-quinone
Homo sapiens, Comparative Toxicogenomics Database, MeSH C014357

Interactions in context:
- [[CYP2S1 protein co-treated with cumene hydroperoxide] results in increased oxidation of Benzo(a)pyrene] which results in increased abundance of benzo(a)pyrene-6,12-quinone (PMID 19713358)
- [[CYP2S1 protein co-treated with Hydrogen Peroxide] results in increased oxidation of Benzo(a)pyrene] which results in increased abundance of benzo(a)pyrene-6,12-quinone (PMID 19713358)

Effects on cell and tissue processes:
- benzo(a)pyrene-6,12-quinone affects reactive oxygen species metabolic process, in Endothelial Cells, Cell Line (PMID 31953210)
- [benzo(a)pyrene-6,12-quinone affects reactive oxygen species metabolic process] which results in increased abundance of Hydrogen Peroxide, in Endothelial Cells, Cell Line (PMID 31953210)
- [benzo(a)pyrene-6,12-quinone affects reactive oxygen species metabolic process] which results in increased abundance of Superoxides, in Endothelial Cells, Cell Line (PMID 31953210)
- benzo(a)pyrene-6,12-quinone affects superoxide anion generation, in Endothelial Cells, Cell Line (PMID 31953210)
- [benzo(a)pyrene-6,12-quinone affects superoxide anion generation] which results in increased abundance of Superoxides, in Endothelial Cells, Cell Line (PMID 31953210)
